Sonidegib Drug Metabolism (SMP0130919, PW132587)

Organism: Homo sapiens
Category: Metabolite Pathway / Metabolic

Summary
Sonidegib is a drug that is not metabolized by the human body as determined by current research and biotransformer analysis. Sonidegib passes through the liver and is then excreted from the body mainly through the kidney.

Proteins
Solute carrier organic anion transporter family member 1B1 (SLCO1B1, Q9Y6L6)

Compounds and other labels in the diagram
Liver

References
PMID 29126136, PMID 10358072, PMID 10601278, PMID 10644574